Curated chemical-gene interactions, Comparative Toxicogenomics Database
Organism: Rattus norvegicus

The compound results in increased expression of mRNA:
- Abcc3, Alas1, Aldh1a1, Ccl2, Ces2, Cldn10, Csrp2, Cyp1b1, Cyp2b15, Cyp3a18, Egr1, Epcam, Gadd45a, Igha, Lpl, Meox2, Nipal2, Prss8, Psat1, Ptprd, RT1-Bb, Scd2, Spp1, Stmn1, SULT1C1, Ugcg, Ugt2b15 (PMID 20959002)
- Cat, Sod1, Sod2, Th (PMID 29233657)
- Cyp2b1, Cyp3a23-3a1, Nr1i2, Nr1i3 (PMID 23770461)
- Cyp2b2, Ugt2b1 (PMID 10036216)
- Atoh1 (PMID 21908764)
- Cidea (PMID 16984957)
- Tiparp (PMID 29738842)

The compound results in decreased expression of mRNA:
- Cox8b, Fn1, Glul, Got2, Hnf4a, Klrg1, Lifr, Nfia, Ntrk1, Or1f20, Snrk, Ssr3, Tubb5 (PMID 20959002)
- Casp3, Casp9 (PMID 24726520)
- Sult1a1, Sult2a1 (PMID 9566755)
- Trhr, Tshr (PMID 22889935)
- Axin2 (PMID 19464575)
- Hes5 (PMID 21908764)

The compound results in increased expression of protein:
- Casp12, Cycs (PMID 19576244)
- Cyp1a1, Cyp1a2 (PMID 3302669)
- Cyp2b1, Cyp2b2 (PMID 15223772)
- Cyp3a23-3a1 (PMID 23770461)
- Map3k1 (PMID 22889935)
- Notch1 (PMID 21908764)
- Pcna (PMID 24726520)
- Prkca (PMID 16263226)

The compound results in decreased expression of protein:
- Dlg4, Drd5, Slc6a3 (PMID 26215117)
- Ocln, Tjp1 (PMID 20299304)
- Gja1 (PMID 11767051)
- Pten (PMID 24726520)

The compound results in increased activity of protein:
- Cyp2b1, Ephx1 (PMID 1372805)
- Cyp1a1 (PMID 15093247)
- Cyp1a2 (PMID 16835634)
- Pld1 (PMID 17427178)
- Prkca (PMID 16263226)

The compound results in decreased activity of protein:
- Casp3, Casp9 (PMID 24726520)
- Gpx1 (PMID 22889935)
- Maob (PMID 16904659)
- Pon1 (PMID 26006071)

The compound results in increased phosphorylation of protein:
- Akt1, Mapk1, Mapk3, Rela (PMID 24726520)

The compound results in increased degradation of protein:
- Cdh1, Ctnnb1, Jup (PMID 19464575)

The compound affects the localization of protein:
- Gja1 (PMID 18832185)

Interactions in context:
- [2,5,2',5'-tetrachlorobiphenyl co-treated with 2,2',3,5',6-pentachlorobiphenyl co-treated with 2,4,5,2',5'-pentachlorobiphenyl co-treated with 2,3,3',4',6-pentachlorobiphenyl co-treated with 2,3',4,4',5-pentachlorobiphenyl co-treated with 2,2',3',4,4',5-hexachlorobiphenyl co-treated with the compound] results in increased expression of ABCC3 mRNA (PMID 29142165)
- [3,4,5,3',4'-pentachlorobiphenyl co-treated with the compound] results in decreased expression of ACSM2 mRNA (PMID 16984957)
- the compound inhibits the reaction [Tetrachlorodibenzodioxin results in increased activity of AHR protein] (PMID 11339718, 15352264)
- [3,4,5,3',4'-pentachlorobiphenyl co-treated with the compound] results in decreased expression of ALAS1 mRNA (PMID 16984957)
- [3,4,5,3',4'-pentachlorobiphenyl co-treated with the compound] results in decreased expression of ALCAM mRNA (PMID 16984957)
- [2,2',3',4,4',5-hexachlorobiphenyl co-treated with the compound co-treated with PCB 180] results in decreased expression of AR mRNA (PMID 21190954)
- the compound inhibits the reaction [WNT3A results in increased expression of AXIN2 protein] (PMID 19464575)
- [3,4,5,3',4'-pentachlorobiphenyl co-treated with the compound] results in decreased expression of CA2 mRNA (PMID 16984957)
- [3,4,5,3',4'-pentachlorobiphenyl co-treated with the compound] results in decreased expression of CADPS mRNA (PMID 16984957)
- [the compound co-treated with 2,2',4,4'-tetrabromodiphenyl ether] results in increased expression of CASP12 protein (PMID 19576244)
- the compound promotes the reaction [2,2',4,4'-tetrabromodiphenyl ether results in increased expression of CASP12 mRNA] (PMID 19576244)
- [the compound co-treated with 2,2',4,4'-tetrabromodiphenyl ether] results in increased degradation of CASP3 protein (PMID 19576244)
- the compound promotes the reaction [2,2',4,4'-tetrabromodiphenyl ether results in increased expression of CASP3 mRNA] (PMID 19576244)
- Wortmannin inhibits the reaction [the compound results in decreased activity of CASP3 protein] (PMID 24726520)
- Wortmannin inhibits the reaction [the compound results in decreased activity of CASP8 protein] (PMID 24726520)
- 2-(2-amino-3-methoxyphenyl)-4H-1-benzopyran-4-one inhibits the reaction [the compound results in decreased activity of CASP9 protein] (PMID 24726520)
- Wortmannin inhibits the reaction [the compound results in decreased activity of CASP9 protein] (PMID 24726520)
- [3,4,5,3',4'-pentachlorobiphenyl co-treated with the compound] results in decreased expression of CCK protein alternative form (PMID 10919282)
- [the compound co-treated with PCB 180] inhibits the reaction [Lipopolysaccharides results in increased secretion of CCL2 protein] (PMID 26141388)
- [2,4,5,2',5'-pentachlorobiphenyl co-treated with the compound co-treated with PCB 180] inhibits the reaction [Lipopolysaccharides results in increased secretion of CCL2 protein] (PMID 26141388)
- [2,4,5,2',5'-pentachlorobiphenyl co-treated with the compound] inhibits the reaction [Lipopolysaccharides results in increased secretion of CCL2 protein] (PMID 26141388)
- leupeptin inhibits the reaction [the compound results in increased degradation of CDH1 protein] (PMID 19464575)
- [3,4,5,3',4'-pentachlorobiphenyl co-treated with the compound] results in decreased expression of CES3 mRNA (PMID 16984957)
- [3,4,5,3',4'-pentachlorobiphenyl co-treated with the compound] results in decreased expression of CITED2 mRNA (PMID 16984957)
- [3,4,5,3',4'-pentachlorobiphenyl co-treated with the compound] results in decreased expression of CPA1 mRNA (PMID 16984957)
- the compound results in decreased phosphorylation of and results in decreased activity of CTNNB1 protein (PMID 19464575)
- leupeptin inhibits the reaction [the compound results in increased degradation of CTNNB1 protein] (PMID 19464575)
- [3,4,5,3',4'-pentachlorobiphenyl co-treated with the compound] results in decreased expression of CXCL13 mRNA (PMID 16984957)
- [the compound co-treated with 2,2',4,4'-tetrabromodiphenyl ether] results in increased expression of CYCS protein (PMID 19576244)
- the compound promotes the reaction [2,2',4,4'-tetrabromodiphenyl ether results in increased expression of CYCS mRNA] (PMID 19576244)
- [the compound co-treated with 3,4,5,3',4'-pentachlorobiphenyl] results in increased activity of CYP1A1 protein (PMID 16835634)
- [the compound co-treated with Dichlorodiphenyl Dichloroethylene] results in increased expression of CYP1A1 mRNA (PMID 24878560)
- the compound inhibits the reaction [3,4,3',4'-tetrachlorobiphenyl results in increased expression of CYP1A1 protein] (PMID 11339718)
- [3,4,5,3',4'-pentachlorobiphenyl co-treated with the compound] results in increased activity of CYP1A1 protein (PMID 17160104)
- [3,4,5,3',4'-pentachlorobiphenyl co-treated with the compound] results in increased expression of CYP1A1 protein (PMID 15223772)
- [the compound co-treated with 3,4,5,3',4'-pentachlorobiphenyl] results in increased activity of CYP1A2 protein (PMID 16835634)
- [3,4,5,3',4'-pentachlorobiphenyl co-treated with the compound] results in increased activity of CYP1A2 protein (PMID 17160104)
- [3,4,5,3',4'-pentachlorobiphenyl co-treated with the compound] results in increased activity of CYP2B1 protein (PMID 17160104)
- [3,4,5,3',4'-pentachlorobiphenyl co-treated with the compound] results in increased expression of CYP2B1 mRNA (PMID 25530946)
- CYP2B1 protein results in increased susceptibility to the compound (PMID 10640525)
- Dexamethasone inhibits the reaction [the compound results in increased expression of CYP2B1 mRNA] (PMID 23770461)
- NR1I2 gene mutant form inhibits the reaction [the compound results in increased expression of CYP2B1 protein] (PMID 23770461)
- NR1I2 gene mutant form promotes the reaction [the compound results in increased expression of CYP2B1 mRNA] (PMID 23770461)
- NR1I3 gene mutant form inhibits the reaction [the compound results in increased expression of CYP2B1 mRNA] (PMID 23770461)
- NR1I3 gene mutant form inhibits the reaction [the compound results in increased expression of CYP2B1 protein] (PMID 23770461)
- Okadaic Acid inhibits the reaction [the compound results in increased expression of CYP2B1 mRNA] (PMID 23770461)
- Okadaic Acid inhibits the reaction [the compound results in increased expression of CYP2B1 protein] (PMID 23770461)
- [3,4,5,3',4'-pentachlorobiphenyl co-treated with the compound] results in increased expression of CYP2B2 mRNA (PMID 25530946)
- [3,4,5,3',4'-pentachlorobiphenyl co-treated with the compound] results in decreased expression of CYP2J9 mRNA (PMID 16984957)
- [3,4,5,3',4'-pentachlorobiphenyl co-treated with the compound] results in decreased expression of CYP3A13 mRNA (PMID 16984957)
- [the compound co-treated with Dichlorodiphenyl Dichloroethylene] results in increased expression of CYP3A23-3A1 mRNA (PMID 24878560)
- NR1I3 gene mutant form inhibits the reaction [the compound results in increased expression of CYP3A23-3A1 mRNA] (PMID 23770461)
- Okadaic Acid inhibits the reaction [the compound results in increased expression of CYP3A23-3A1 mRNA] (PMID 23770461)
- Okadaic Acid inhibits the reaction [the compound results in increased expression of CYP3A23-3A1 protein] (PMID 23770461)
- [the compound co-treated with 2,2',4,4'-tetrabromodiphenyl ether] results in increased expression of DAPK1 mRNA (PMID 19576244)
- [the compound co-treated with Dichlorodiphenyl Dichloroethylene] results in decreased expression of DIO2 mRNA (PMID 24878560)
- [3,4,5,3',4'-pentachlorobiphenyl co-treated with the compound] results in decreased expression of DUSP6 mRNA (PMID 16984957)
- [3,4,5,3',4'-pentachlorobiphenyl co-treated with the compound] results in decreased expression of FDX1 mRNA (PMID 16984957)
- [3,4,5,3',4'-pentachlorobiphenyl co-treated with the compound] results in decreased expression of FMO1 mRNA (PMID 16984957)
- [2,2',3',4,4',5-hexachlorobiphenyl co-treated with the compound co-treated with PCB 180] results in decreased expression of FOS protein (PMID 21190954)
- [2,2',3',4,4',5-hexachlorobiphenyl co-treated with the compound co-treated with PCB 180] results in increased expression of GABBR2 mRNA (PMID 21277884)
- [2,2',3',4,4',5-hexachlorobiphenyl co-treated with the compound co-treated with PCB 180 co-treated with 3,4,5,3',4'-pentachlorobiphenyl] results in decreased expression of GH1 mRNA (PMID 19327374)
- the compound promotes the reaction [MAPK1 protein results in increased phosphorylation of GJA1 protein] (PMID 18832185)
- the compound promotes the reaction [MAPK3 protein results in increased phosphorylation of GJA1 protein] (PMID 18832185)
- SPHK1 protein affects the reaction [the compound results in decreased expression of GJA1 protein] (PMID 27318803)
- [3,4,5,3',4'-pentachlorobiphenyl co-treated with the compound] results in decreased expression of GLS2 mRNA (PMID 16984957)
- [2,2',3',4,4',5-hexachlorobiphenyl co-treated with the compound co-treated with PCB 180] results in decreased expression of GRIN2B mRNA (PMID 21190954)
- [2,2',3',4,4',5-hexachlorobiphenyl co-treated with the compound co-treated with PCB 180] results in increased expression of GRIN2B mRNA (PMID 21277884)
- [3,4,5,3',4'-pentachlorobiphenyl co-treated with the compound] results in decreased expression of HACL1 mRNA (PMID 16984957)
- [3,4,5,3',4'-pentachlorobiphenyl co-treated with the compound] results in decreased expression of HAL mRNA (PMID 16984957)
- [3,4,5,3',4'-pentachlorobiphenyl co-treated with the compound] results in decreased expression of HPD mRNA (PMID 16984957)
- [3,4,5,3',4'-pentachlorobiphenyl co-treated with the compound] results in decreased expression of IDH2 mRNA (PMID 16984957)
- [2,2',3',4,4',5-hexachlorobiphenyl co-treated with the compound co-treated with PCB 180 co-treated with 3,4,5,3',4'-pentachlorobiphenyl] results in increased expression of IGF1 protein (PMID 19327374)
- [2,2',3',4,4',5-hexachlorobiphenyl co-treated with the compound co-treated with PCB 180] results in decreased expression of IGF1 mRNA (PMID 21190954)
- [3,4,5,3',4'-pentachlorobiphenyl co-treated with the compound] results in decreased expression of IL33 mRNA (PMID 16984957)
- [the compound co-treated with PCB 180] inhibits the reaction [Lipopolysaccharides results in increased secretion of IL6 protein] (PMID 26141388)
- [2,4,5,2',5'-pentachlorobiphenyl co-treated with the compound co-treated with PCB 180] inhibits the reaction [Lipopolysaccharides results in increased secretion of IL6 protein] (PMID 26141388)
- [2,4,5,2',5'-pentachlorobiphenyl co-treated with the compound] inhibits the reaction [Lipopolysaccharides results in increased secretion of IL6 protein] (PMID 26141388)
- [3,4,5,3',4'-pentachlorobiphenyl co-treated with the compound] results in decreased expression of ITGA7 mRNA (PMID 16984957)
- [2,2',3',4,4',5-hexachlorobiphenyl co-treated with the compound co-treated with PCB 180] results in decreased expression of KISS1 protein (PMID 21190954)
- [2,2',3',4,4',5-hexachlorobiphenyl co-treated with the compound co-treated with PCB 180] results in decreased expression of KISS1R mRNA (PMID 21277884)
- [3,4,5,3',4'-pentachlorobiphenyl co-treated with the compound] results in decreased expression of L3HYPDH mRNA (PMID 16984957)
- [methylmercury hydroxide co-treated with the compound] results in decreased activity of MAOB protein (PMID 16904659)
- [3,4,5,3',4'-pentachlorobiphenyl co-treated with the compound] results in decreased expression of MGST3 mRNA (PMID 16984957)
- [3,4,5,3',4'-pentachlorobiphenyl co-treated with the compound] results in decreased expression of NAMPT mRNA (PMID 16984957)
- [the compound co-treated with PCB 180] inhibits the reaction [Lipopolysaccharides results in increased expression of NOS2 protein] (PMID 26141388)
- [2,4,5,2',5'-pentachlorobiphenyl co-treated with the compound co-treated with PCB 180] inhibits the reaction [Lipopolysaccharides results in increased expression of NOS2 protein] (PMID 26141388)
- [2,4,5,2',5'-pentachlorobiphenyl co-treated with the compound] inhibits the reaction [Lipopolysaccharides results in increased expression of NOS2 protein] (PMID 26141388)
- [3,4,5,3',4'-pentachlorobiphenyl co-treated with the compound] results in decreased expression of NTF3 mRNA (PMID 16984957)
- [3,4,5,3',4'-pentachlorobiphenyl co-treated with the compound] results in decreased expression of PDP2 mRNA (PMID 16984957)
- [3,4,5,3',4'-pentachlorobiphenyl co-treated with the compound] results in decreased expression of PLIN2 mRNA (PMID 16984957)
- [3,4,5,3',4'-pentachlorobiphenyl co-treated with the compound] results in decreased expression of PPP2R2B mRNA (PMID 16984957)
- [the compound co-treated with PCB 180] inhibits the reaction [Lipopolysaccharides results in increased expression of PTGS2 protein] (PMID 26141388)
- [2,4,5,2',5'-pentachlorobiphenyl co-treated with the compound co-treated with PCB 180] inhibits the reaction [Lipopolysaccharides results in increased expression of PTGS2 protein] (PMID 26141388)
- [2,4,5,2',5'-pentachlorobiphenyl co-treated with the compound] inhibits the reaction [Lipopolysaccharides results in increased expression of PTGS2 protein] (PMID 26141388)
- 2-(2-amino-3-methoxyphenyl)-4H-1-benzopyran-4-one inhibits the reaction [the compound results in increased phosphorylation of RELA protein] (PMID 24726520)
- [3,4,5,3',4'-pentachlorobiphenyl co-treated with the compound] results in decreased expression of SERPINA7 mRNA (PMID 16984957)
- [3,4,5,3',4'-pentachlorobiphenyl co-treated with the compound] results in decreased expression of SLC13A3 mRNA (PMID 16984957)
- [3,4,5,3',4'-pentachlorobiphenyl co-treated with the compound] results in decreased expression of SLC6A6 mRNA (PMID 16984957)
- [2,5,2',5'-tetrachlorobiphenyl co-treated with 2,2',3,5',6-pentachlorobiphenyl co-treated with 2,4,5,2',5'-pentachlorobiphenyl co-treated with 2,3,3',4',6-pentachlorobiphenyl co-treated with 2,3',4,4',5-pentachlorobiphenyl co-treated with 2,2',3',4,4',5-hexachlorobiphenyl co-treated with the compound] results in increased expression of SLC7A5 mRNA (PMID 29142165)
- [2,5,2',5'-tetrachlorobiphenyl co-treated with 2,2',3,5',6-pentachlorobiphenyl co-treated with 2,4,5,2',5'-pentachlorobiphenyl co-treated with 2,3,3',4',6-pentachlorobiphenyl co-treated with 2,3',4,4',5-pentachlorobiphenyl co-treated with 2,2',3',4,4',5-hexachlorobiphenyl co-treated with the compound] results in increased expression of SLCO1A2 mRNA (PMID 29142165)
- [3,4,5,3',4'-pentachlorobiphenyl co-treated with the compound] results in decreased expression of SLCO1A4 mRNA (PMID 16984957)
- the compound affects the phosphorylation of and affects the activity of SPHK1 protein (PMID 27318803)
- [3,4,5,3',4'-pentachlorobiphenyl co-treated with 2,2',3',4,4',5-hexachlorobiphenyl co-treated with the compound co-treated with PCB 180] affects the expression of SRD5A1 protein (PMID 19464308)
- [3,4,5,3',4'-pentachlorobiphenyl co-treated with the compound] results in decreased expression of SRD5A1 mRNA (PMID 16984957)
- [3,4,5,3',4'-pentachlorobiphenyl co-treated with 2,2',3',4,4',5-hexachlorobiphenyl co-treated with the compound co-treated with PCB 180] affects the expression of SRD5A2 protein (PMID 19464308)
- [2,2',3',4,4',5-hexachlorobiphenyl co-treated with the compound co-treated with PCB 180 co-treated with 3,4,5,3',4'-pentachlorobiphenyl] results in increased expression of SST mRNA (PMID 19327374)
- [the compound co-treated with Dichlorodiphenyl Dichloroethylene] results in decreased expression of TG protein (PMID 24878560)
- [2,2',3',4,4',5-hexachlorobiphenyl co-treated with the compound co-treated with PCB 180] results in increased expression of TGFA mRNA (PMID 21277884)
- [2,2',3',4,4',5-hexachlorobiphenyl co-treated with the compound co-treated with PCB 180] results in decreased expression of TGFB1 mRNA (PMID 21190954)
- [the compound co-treated with Dichlorodiphenyl Dichloroethylene] results in increased expression of THRA mRNA (PMID 24878560)
- [the compound co-treated with Dichlorodiphenyl Dichloroethylene] results in increased expression of THRB mRNA (PMID 24878560)
- [the compound co-treated with Dichlorodiphenyl Dichloroethylene] results in increased expression of TRHR mRNA (PMID 24878560)
- [3,4,5,3',4'-pentachlorobiphenyl co-treated with the compound] results in decreased expression of TSC22D1 mRNA (PMID 16984957)
- [the compound co-treated with Dichlorodiphenyl Dichloroethylene] results in decreased expression of TSHB protein (PMID 24878560)
- [the compound co-treated with Dichlorodiphenyl Dichloroethylene] results in decreased expression of TTR protein (PMID 24878560)
- [the compound co-treated with Dichlorodiphenyl Dichloroethylene] results in increased expression of UGT2B17 mRNA (PMID 24878560)
- the compound inhibits the reaction [2,2',4,4'-tetrabromodiphenyl ether results in increased degradation of XIAP protein] (PMID 19576244)
- the compound promotes the reaction [2,2',4,4'-tetrabromodiphenyl ether results in decreased expression of XIAP mRNA] (PMID 19576244)

Effects on cell and tissue processes:
- the compound results in decreased cell population proliferation, in Liver, Cell Line (PMID 24726520)
- the compound results in decreased dopamine biosynthetic process, in PC12 Cells (PMID 29233657)
- the compound results in increased dopamine catabolic process, in Brain (PMID 26215117)
- the compound results in increased dopamine catabolic process, in PC12 Cells (PMID 29233657)
- [the compound results in increased dopamine catabolic process] which results in increased abundance of 3,4-dihydroxyphenylacetaldehyde, in PC12 Cells (PMID 29233657)
- [the compound results in increased dopamine catabolic process] which results in increased abundance of 3,4-Dihydroxyphenylacetic Acid, in PC12 Cells (PMID 29233657)
- [the compound results in increased dopamine catabolic process] which results in increased abundance of 3,4-dihydroxyphenylethanol, in PC12 Cells (PMID 29233657)
- [the compound results in increased dopamine catabolic process] which results in increased abundance of Homovanillic Acid, in Brain (PMID 26215117)
- the compound affects dopamine secretion, in PC12 Cells (PMID 29233657)
- the compound results in decreased gap junction channel activity, in Liver, Epithelial Cells, Cell Line (PMID 26023933)
- tricyclodecane-9-yl-xanthogenate inhibits the reaction [the compound results in decreased gap junction channel activity], in Liver, Epithelial Cells, Cell Line (PMID 26023933)
- the compound results in decreased glutathione peroxidase activity, in Liver (PMID 24726520)
- [3,4,5,3',4'-pentachlorobiphenyl co-treated with the compound] results in increased mitochondrial DNA replication, in Lung, Mitochondria (PMID 33677009)
- the compound results in increased serotonin catabolic process, in Brain (PMID 26215117)
- [the compound results in increased serotonin catabolic process] which results in increased abundance of Hydroxyindoleacetic Acid, in Brain (PMID 26215117)
- the compound results in decreased spermatogenesis, in Testis (PMID 20137407)
- the compound results in decreased superoxide dismutase activity, in Liver (PMID 24726520)
- the compound affects telomere maintenance, in Liver (PMID 33022284)
- the compound affects telomere maintenance, in Lung (PMID 33022284)
- [the compound co-treated with 3,4,5,3',4'-pentachlorobiphenyl] affects telomere maintenance, in Liver (PMID 33022284)
- [the compound co-treated with 3,4,5,3',4'-pentachlorobiphenyl] affects telomere maintenance, in Lung (PMID 33022284)

Compound: 2,4,5,2',4',5'-hexachlorobiphenyl (MeSH C014024)
